Schematic diagram illustrating the mechanisms of how the estrogen receptor (ER) coordinates with the epidermal growth factor receptor (EGFR) to affect the cell growth in the lung adenocarcinoma
Estrogen, Estrogen Receptor and Lung Cancer. Li-Han Hsu, et al. Int J Mol Sci. 2017 Aug;18(8):1713. PMC5578103, F3

The schematic diagram illustrating the mechanisms of how the estrogen receptor (ER) coordinates with the epidermal growth factor receptor (EGFR) to affect the cell growth in the lung adenocarcinoma. Estrogen stimulates the steroid receptor coactivator (SRC) protein, which in turn, activates the EGFR signaling pathways. In addition, estrogen upregulates the osteopontin (OPN) expression and promotes the lung cancer cell migration via the MEK/ERK signaling pathway. The SRC and OPN contribute to the cross-talk between the ER and the EGFR.

Automatic matches of the figure's words to Homo sapiens gene names (unchecked): EGF, SRC, MTOR, EGFR
